Vgf (MGI:MGI:1343180)
GO-CAM causal activity model. Organism: Mus musculus.

Annotated activities:
- Vgf acts causally upstream of or within glucose homeostasis [mutant phenotype: PMID 16141392]
- Vgf acts causally upstream of or within response to dietary excess [genetic interaction: PMID 12177191]
- Vgf acts causally upstream of or within insulin secretion [genetic interaction: PMID 16141392]
- Vgf acts causally upstream of or within sexual reproduction [mutant phenotype: PMID 10433265]
- Vgf acts causally upstream of or within ovarian follicle development [mutant phenotype: PMID 10433265]
- Vgf acts causally upstream of or within response to cold [direct assay: PMID 16631141]
- Vgf acts causally upstream of or within response to insulin [mutant phenotype: PMID 16141392]
- Vgf acts causally upstream of or within generation of precursor metabolites and energy [genetic interaction: PMID 12177191]
- Vgf has neuropeptide hormone activity [mutant phenotype: PMID 10433265]
Other statements:
- Vgf (located in extracellular region) [author statement supported by traceable reference: PMID 10433265]